1,2-di-(9Z)-octadecenoyl-sn-glycerol 3-phosphate (cpd30440) in ModelSEED biochemistry

Formed in:
- 1-octadec-9-enoyl-sn-glycerol 3-phosphate + cis-octadec-9-enoyl-[acyl-carrier protein] ((9Z)-n-C18:1) <=> ACP + 1,2-di-(9Z)-octadecenoyl-sn-glycerol 3-phosphate (rxn34855)
- Oleoyl-CoA + 1-octadec-9-enoyl-sn-glycerol 3-phosphate <=> CoA + 1,2-di-(9Z)-octadecenoyl-sn-glycerol 3-phosphate (rxn34864)
- ATP + 1,2-Diacyl-sn-glycerol (1,2-di-(9Z)-octadecenoyl, 18:1(9Z)/18:1(9Z)) <=> ADP + H+ + 1,2-di-(9Z)-octadecenoyl-sn-glycerol 3-phosphate (rxn34890)
- H2O + phosphatidylethanolamine (18:1(9Z)/18:1(9Z)) <=> H+ + Aminoethanol + 1,2-di-(9Z)-octadecenoyl-sn-glycerol 3-phosphate (rxn35204)
Consumed in:
- H2O + 1,2-di-(9Z)-octadecenoyl-sn-glycerol 3-phosphate <=> Phosphate + 1,2-Diacyl-sn-glycerol (1,2-di-(9Z)-octadecenoyl, 18:1(9Z)/18:1(9Z)) (rxn35009)
- 1,2-Diacyl-sn-glycerol (1-hexadecanoyl,2-(11Z)-octadecenoyl, 16:0/18:1(11Z)) + 1,2-di-(9Z)-octadecenoyl-sn-glycerol 3-phosphate <=> 1-octadec-9-enoyl-sn-glycerol 3-phosphate + Triacylglycerol (16:0/18:1(11Z)/18:1(9Z)) (rxn35029)
- 1,2-Diacyl-sn-glycerol (1-hexadecanoyl,2-(9Z)-octadecenoyl, 16:0/18:1(9Z)) + 1,2-di-(9Z)-octadecenoyl-sn-glycerol 3-phosphate <=> 1-octadec-9-enoyl-sn-glycerol 3-phosphate + Triacylglycerol (16:0/18:1(9Z)/18:1(9Z)) (rxn35038)
- 1,2-Diacyl-sn-glycerol (1-octadecanoyl,2-(9Z)-octadecenoyl, 18:0/18:1(9Z)) + 1,2-di-(9Z)-octadecenoyl-sn-glycerol 3-phosphate <=> 1-octadec-9-enoyl-sn-glycerol 3-phosphate + Triacylglycerol (18:0/18:1(9Z)/18:1(9Z)) (rxn35047)
- 1,2-Diacyl-sn-glycerol (1,2-di-(11Z)-octadecenoyl, 18:1(11Z)/18:1(11Z)) + 1,2-di-(9Z)-octadecenoyl-sn-glycerol 3-phosphate <=> 1-octadec-9-enoyl-sn-glycerol 3-phosphate + Triacylglycerol (18:1(11Z)/18:1(11Z)/18:1(9Z)) (rxn35056)
- 1,2-Diacyl-sn-glycerol (1-(11Z)-octadecenoyl,2-(9Z)-octadecenoyl, 18:1(11Z)/18:1(9Z)) + 1,2-di-(9Z)-octadecenoyl-sn-glycerol 3-phosphate <=> 1-octadec-9-enoyl-sn-glycerol 3-phosphate + Triacylglycerol (18:1(11Z)/18:1(9Z)/18:1(9Z)) (rxn35065)
- 1,2-Diacyl-sn-glycerol (1-(9Z)-octadecenoyl,2-(11Z)-octadecenoyl, 18:1(9Z)/18:1(11Z)) + 1,2-di-(9Z)-octadecenoyl-sn-glycerol 3-phosphate <=> 1-octadec-9-enoyl-sn-glycerol 3-phosphate + Triacylglycerol (18:1(9Z)/18:1(11Z)/18:1(9Z)) (rxn35074)
- 1,2-Diacyl-sn-glycerol (1,2-di-(9Z)-octadecenoyl, 18:1(9Z)/18:1(9Z)) + 1,2-di-(9Z)-octadecenoyl-sn-glycerol 3-phosphate <=> 1-octadec-9-enoyl-sn-glycerol 3-phosphate + Triacylglycerol (18:1(9Z)/18:1(9Z)/18:1(9Z)) (rxn35083)